O-acetyl-L-serine:hydroxyurea 2-amino-2-carboxyethyltransferase
KEGG reaction R10461

[Equation]
O-Acetyl-L-serine + Hydroxyurea <=> O-Ureido-L-serine + Acetate

[Compounds]
Acetate (C00033, C2H4O2)
O-Acetyl-L-serine (C00979, C5H9NO4)
Hydroxyurea (C07044, CH4N2O2)
O-Ureido-L-serine (C20639, C4H9N3O4)

[Substrate-product pairs]
Acetate / O-Acetyl-L-serine (RC00020)
Hydroxyurea / O-Ureido-L-serine (RC03179)

[Pathways]
Biosynthesis of various antibiotics (map00998)
Metabolic pathways (map01100)
Biosynthesis of secondary metabolites (map01110)

[Modules]
Cycloserine biosynthesis, arginine/serine => cycloserine (M00785)

[Enzymes]
O-ureido-L-serine synthase (EC 2.6.99.3)

[Orthologs]
O-ureido-L-serine/cysteine synthase (dcsD, K19725)

[Cross-references]
RHEA: 36266
